Reaction: H(+) + sulfate + estrone = estrone 3-sulfate + H2O
Mass and charge balanced.
Compounds:
- H(+) (MNXM1; mnx:PROTON), H, charge 1, SMILES [H+]
- sulfate (MNXM58; chebi:16189), O4S, charge -2, SMILES O=S(=O)([O-])[O-]
- estrone (MNXM734122; chebi:17263), C18H22O2, charge 0, SMILES C[C@]12CC[C@@H]3C4=C(C=C(O)C=C4)CC[C@H]3[C@@H]1CCC2=O
- estrone 3-sulfate (MNXM727399; chebi:60050), C18H21O5S, charge -1, SMILES C[C@]12CC[C@@H]3C4=C(C=C(OS(=O)(=O)[O-])C=C4)CC[C@H]3[C@@H]1CCC2=O
- H2O (WATER; mnx:WATER), H2O, charge 0, SMILES [H]O[H]

The same reaction in each source database:
- BiGG: H+ + Sulfate + Estrone cytosol = H2O H2O + Estrone 3-sulfate
- BiGG: H+ + Estrone cytosol + Sulfate = H2O H2O + Estrone 3-sulfate
- KEGG: Estrone 3-sulfate + H2O <=> Sulfate + Estrone
- MetaCyc: estrone 3-sulfate + H2O => estrone + sulfate + H+
- Rhea: estrone 3-sulfate + H2O = estrone + sulfate + H(+)
- ModelSEED: H2O + Estrone 3-sulfate = Sulfate + H+ + Estrone
- VMH: Water + estrone 3-sulfate(1-) => h + estrone + sulfate

Names: Steryl-sulfatase; estrone 3-sulfate sulfohydrolase; Estrone 3-sulfate sulfohydrolase; R03980; arylsulfatase (type I); steryl-sulfatase
EC numbers: 3.1.6.1 (arylsulfatase (type I)); 3.1.6.2 (steryl-sulfatase)
Source identifiers: BiGG STS2, BiGG STS2r, KEGG R03980, MetaCyc RXN-14263, Rhea 31055, ModelSEED rxn02798, VMH STS2, VMH STS2r
MetaNetX MNXR104606
